EC 1.13.11.52: indoleamine 2,3-dioxygenase (BRENDA) (part 13 of 19)
Reaction: D-tryptophan + O2 = N-formyl-D-kynurenine
Names used in Homo sapiens: IDO [Littlejohn 2000, Takikawa 2001, Kadoya 1992, Dai 1990, Tone 1990, Kwidzinski 2003, Takikawa 2003, Sedlmayr 2003, Littlejohn 2003, von Bubnoff 2004, Ligam 2005, Austin 2004, Kai 2004, Meisel 2004, Southan 1996, Sedlmayr 2002, Yasui 1986, Thomas 1999, Takikawa 2005, Brastianos 2006, Pereira 2006, Sugimoto 2006, Yuasa 2007, Larrea 2007, Nishizawa 2010]; IDO [Yanagisawa 2010, Pearson 2010, Lu 2010, Matsuno 2010, Soerensen 2011, Juergens 2010, John 2010, Matteoli 2010, Mailankot 2010, Jiang 2010, Davydov 2010, Tattevin 2010, Roehrig 2010, Avril 2010, Samikkannu 2010, Mao 2011, Mouratidis 2010, Orabona 2011, Capece 2010, Huang 2011, Eleftheriadis 2012, Freewan 2013, Kuo 2012, Cheng 2014, Eleftheriadis 2015]; IDO [Eleftheriadis 2016, Yuasa 2015, Wu 2015, Li 2017, Lin 2018, Yanagisawa 2019]; TDO [Comings 1995, Capece 2011, Wu 2013]; TDO2 [Comings 1995]; INDO [Kadoya 1992, Dai 1990, Tone 1990]; indolamine 2,3-dioxygenase [Kwidzinski 2003]; indoleamine 2,3-dioxygenase [Takikawa 2003, Sedlmayr 2003, Ferry 2005, Austin 2004, Macchiarulo 2009, Rafice 2009, Nakashima 2008, Curti 2009, Quan 2008, Spekker 2009, Cherayil 2009, Lu 2009, Nickel 2009, Mueller 2008a, Becerra 2009, Chen 2008, Kumar 2008a, Kumar 2008b, Yue 2009, Mailankot 2009, Hoshi 2009, Schefold 2009, Arefayene 2009, Huttunen 2010, Liu 2009]; hIDO [Papadopoulou 2005, Samelson-Jones 2006, Austin 2009, Basran 2008, Chung 2008, Booth 2015]; hTDO [Basran 2008, Batabyal 2007, Chung 2008]; tryptophan 2,3-dioxygenase [Chauhan 2008, Rafice 2009, Clarke 2009, Schmidt 2009, Fukumura 2009]; IDO2 [Metz 2007, Cherayil 2009, Fatokun 2013, Meininger 2011, Pantouris 2014, Dolsak 2021]; INDOL1 [Ball 2007, Cherayil 2009]; indoleamine 2,3-dioxygenase-like protein [Ball 2007, Fatokun 2013]; indoleamine-2,3-dioxygenase [Qian 2009, Matsuno 2010]; indoleamine 2,3-dioxygenase-2 [Cherayil 2009, Pantouris 2014]; indole 2,3-dioxygenase [Zelante 2009]; IDO1 [Di Pucchio 2010, Fatokun 2013, Meininger 2011, Pantouris 2014, Tomek 2017, Yuasa 2015, Wu 2015, Yamamoto 2014, Balti 2017, Griglio 2018, Williams 2018, Kong 2020, Li 2020, Klar 2020, Xu 2017, Kwon 2019, Roehrig 2019, Peng 2020, Ning 2021, Bando 2018, Sari 2019, Dolsak 2021]; indoleamine 2,3-dioxygenase 1 [Di Pucchio 2010, Fatokun 2013, Meininger 2011, Tomek 2017, Yamamoto 2014, Li 2020, Yanagisawa 2019, Klar 2020, Kwon 2019, Roehrig 2019, Sari 2019, Dolsak 2021]; indoleamine 2, 3-dioxygenase [Jiang 2010, Yu 2010]; IDO-1 [Yu 2010, Bonda 2010, Gonzalez Esquivel 2017, Costabile 2017, Zhao 2019]
Names used in Homo sapiens: indoleamine 2,3 dioxygenase [Mouratidis 2010]; indoleamine 2,3-dioxygenase 2 [Fatokun 2013, Meininger 2011, Dolsak 2021]; tryptophan dioxygenase [Capece 2011]; indoleamine 2,3-dioxygenase-1 [Pantouris 2014, Costabile 2017]; hIDO1 [Kolawole 2015, Nienhaus 2017]; IDO-2 [Gonzalez Esquivel 2017]

References:
[Littlejohn 2000] Littlejohn, T.K.; Takikawa, O.; Skylas, D.; Jamie, J.F.; Walker, M.J.; Truscott, R.J.W. Expression and purification of recombinant human indoleamine 2,3-dioxygenase (2000), Protein Expr. Purif., 19, 22-29.
[Takikawa 2001] Takikawa, O.; Littlejohn, T.K.; Truscott, R.J.W. Indoleamine 2,3-dioxygenase in the human lens, the first enzyme in the synthesis of UV filters (2001), Exp. Eye Res., 72, 271-277.
[Comings 1995] Comings, D.E.; Muhleman, D.; Dietz, G.; Sherman, M.; Forest, G.L. Sequence of human tryptophan 2,3-dioxygenase (TDO2): presence of a glucocorticoid response-like element composed of a GTT repeat and an intronic CCCCT repeat (1995), Genomics, 29, 390-396.
[Kadoya 1992] Kadoya, A.; Tone, S.; Mareda, H.; Minatogawa, Y.; Kido, R. Gene structure of human indoleamine 2,3-dioxygenase (1992), Biochem. Biophys. Res. Commun., 189, 530-536.
[Dai 1990] Dai, W.; Gupta, S.L. Molecular cloning, sequencing and expression of human interferon-gamma-inducible indoleamine 2,3-dioxygenase cDNA (1990), Biochem. Biophys. Res. Commun., 168, 1-8.
[Tone 1990] Tone, S.; Takikawa, O.; Habara-Ohkubo, A.; Kadoxa, A.; Yoshida, R.; Kido, R. Primary structure of human indoleamine 2,3-dioxygenase deduced from the nucleotide sequence of its cDNA (1990), Nucleic Acids Res., 18, 367.
[Kwidzinski 2003] Kwidzinski, E.; Bunse, J.; Kovac, A.D.; Ullrich, O.; Zipp, F.; Nitsch, R.; Bechmann, I. IDO (indolamine 2,3-dioxygenase) expression and function in the CNS (2003), Adv. Exp. Med. Biol., 527, 113-118.
[Takikawa 2003] Takikawa, O.; Truscott, R.J.; Fukao, M.; Miwa, S. Age-related nuclear cataract and indoleamine 2,3-dioxygenase-initiated tryptophan metabolism in the human lens (2003), Adv. Exp. Med. Biol., 527, 277-285.
[Sedlmayr 2003] Sedlmayr, P.; Semlitsch, M.; Gebru, G.; Karpf, E.; Reich, O.; Tang, T.; Wintersteiger, R.; Takikawa, O.; Dohr, G. Expression of indoleamine 2,3-dioxygenase in carcinoma of human endometrium and uterine cervix (2003), Adv. Exp. Med. Biol., 527, 91-95.
[Ferry 2005] Ferry, G.; Ubeaud, C.; Lambert, P.H.; Bertin, S.; Coge, F.; Chomarat, P.; Delagrange, P.; Serkiz, B.; Bouchet, J.P.; Truscott, R.J.W.; Boutin, J.A. Molecular evidence that melatonin is enzymatically oxidized in a different manner than tryptophan: investigations with both indoleamine 2,3-dioxygenase and myeloperoxidase (2005), Biochem. J., 388, 205-215.
[Littlejohn 2003] Littlejohn, T.K.; Takikawa, O.; Truscott, R.J.W.; Walker, M.J. Asp274 and His346 are essential for heme binding and catalytic function of human indolamine 2,3-dioxygenase (2003), J. Biol. Chem., 278, 29525-29531.
[von Bubnoff 2004] von Bubnoff, D.; Bausinger, H.; Matz, H.; Koch, S.; Hacker, G.; Takikawa, O.; Bieber, T.; Hanau, D.; de la Salle, H. Human epidermal langerhans cells express the immunoregulatory enzyme indoleamine 2,3-dioxygenase (2004), J. Invest. Dermatol., 123, 298-304.
[Ligam 2005] Ligam, P.; Manuelpillai, U.; Wallace, E.M.; Walker, D. Localisation of indoleamine 2,3-dioxygenase and kynurenine hydroxylase in the human placenta and decidua: implications for role of the kynurenine pathway in pregnancy (2005), Placenta, 26, 498-504.
[Austin 2004] Austin, C.J.; Mizdrak, J.; Matin, A.; Sirijovski, N.; Kosim-Satyaputra, P.; Willows, R.D.; Roberts, T.H.; Truscott, R.J.; Polekhina, G.; Parker, M.W.; Jamie, J.F. Optimised expression and purification of recombinant human indoleamine 2,3-dioxygenase (2004), Protein Expr. Purif., 37, 392-398.
[Kai 2004] Kai, S.; Goto, S.; Tahara, K.; Sasaki, A.; Tone, S.; Kitano, S. Indolamine 2,3-dioxygenase is necessary for cytolytic activity of natural killer cells (2004), Scand. J. Immunol., 59, 177-182.
[Meisel 2004] Meisel, R.; Zibert, A.; Laryea, M.; Gobel, U.; Daubener, W.; Dilloo, D. Human bone marrow stromal cells inhibit allogeneic T-cell responses by indoleamine 2,3-dioxygenase-mediated tryptophan degradation (2004), Blood, 103, 4619-4621.
[Southan 1996] Southan, M.D.; Truscott, R.J.W.; Jamie, J.F.; Pelosi, L.; Walker, M.J.; Maeda, H.; Iwamoto, Y.; Tone, S. Structural requirements of the competitive binding site of recombinant human indoleamine 2,3-dioxygenase (1996), Med. Chem. Res., 6, 343-352.
[Sedlmayr 2002] Sedlmayr, P.; Blaschitz, A.; Wintersteiger, R.; Semlitsch, M.; Hammer, A.; MacKenzie, C.R.; Walcher, W.; Reich, O.; Takikawa, O.; Dohr, G. Localization of indoleamine 2,3-dioxygenase in human female reproductive organs and the placenta (2002), Mol. Hum. Reprod., 8, 385-391.
[Yasui 1986] Yasui, H.; Takai, K.; Yoshida, R.; Hayaishi, O. Interferon enhances tryptophan metabolism by inducing pulmonary indoleamine 2,3-dioxygenase: its possible occurrence in cancer patients (1986), Proc. Natl. Acad. Sci. USA, 83, 6622-6626.
[Thomas 1999] Thomas, S.R.; Stocker, R. Redox reactions related to indoleamine 2,3-dioxygenase and tryptophan metabolism along the kynurenine pathway (1999), Redox Rep., 4, 199-220.
[Takikawa 2005] Takikawa, O. Biochemical and medical aspects of the indoleamine 2,3-dioxygenase-initiated L-tryptophan metabolism (2005), Biochem. Biophys. Res. Commun., 338, 12-19.
[Papadopoulou 2005] Papadopoulou, N.D.; Mewies, M.; McLean, K.J.; Seward, H.E.; Svistunenko, D.A.; Munro, A.W.; Raven, E.L. Redox and spectroscopic properties of human indoleamine 2,3-dioxygenase and a His303Ala variant: implications for catalysis (2005), Biochemistry, 44, 14318-14328.
[Samelson-Jones 2006] Samelson-Jones, B.J.; Yeh, S.R. Interactions between nitric oxide and indoleamine 2,3-dioxygenase (2006), Biochemistry, 45, 8527-8538.
[Brastianos 2006] Brastianos, H.C.; Vottero, E.; Patrick, B.O.; Van Soest, R.; Matainaho, T.; Mauk, A.G.; Andersen, R.J. Exiguamine A, an indoleamine-2,3-dioxygenase (IDO) inhibitor isolated from the marine sponge Neopetrosia exigua (2006), J. Am. Chem. Soc., 128, 16046-16047.
[Pereira 2006] Pereira, A.; Vottero, E.; Roberge, M.; Mauk, A.G.; Andersen, R.J. Indoleamine 2,3-dioxygenase inhibitors from the Northeastern Pacific Marine Hydroid Garveia annulata (2006), J. Nat. Prod., 69, 1496-1499.
[Sugimoto 2006] Sugimoto, H.; Oda, S.; Otsuki, T.; Hino, T.; Yoshida, T.; Shiro, Y. Crystal structure of human indoleamine 2,3-dioxygenase: catalytic mechanism of O2 incorporation by a heme-containing dioxygenase (2006), Proc. Natl. Acad. Sci. USA, 103, 2611-2616.
[Austin 2009] Austin, C.J.; Astelbauer, F.; Kosim-Satyaputra, P.; Ball, H.J.; Willows, R.D.; Jamie, J.F.; Hunt, N.H. Mouse and human indoleamine 2,3-dioxygenase display some distinct biochemical and structural properties (2009), Amino Acids, 36, 99-106.
[Basran 2008] Basran, J.; Rafice, S.A.; Chauhan, N.; Efimov, I.; Cheesman, M.R.; Ghamsari, L.; Raven, E.L. A kinetic, spectroscopic, and redox study of human tryptophan 2,3-dioxygenase (2008), Biochemistry, 47, 4752-4760.
[Chauhan 2008] Chauhan, N.; Basran, J.; Efimov, I.; Svistunenko, D.A.; Seward, H.E.; Moody, P.C.; Raven, E.L. The role of serine 167 in human indoleamine 2,3-dioxygenase: a comparison with tryptophan 2,3-dioxygenase (2008), Biochemistry, 47, 4761-4769.
[Metz 2007] Metz, R.; Duhadaway, J.B.; Kamasani, U.; Laury-Kleintop, L.; Muller, A.J.; Prendergast, G.C. Novel tryptophan catabolic enzyme IDO2 is the preferred biochemical target of the antitumor indoleamine 2,3-dioxygenase inhibitory compound D-1-methyl-tryptophan (2007), Cancer Res., 67, 7082-7087.
[Ball 2007] Ball, H.J.; Sanchez-Perez, A.; Weiser, S.; Austin, C.J.; Astelbauer, F.; Miu, J.; McQuillan, J.A.; Stocker, R.; Jermiin, L.S.; Hunt, N.H. Characterization of an indoleamine 2,3-dioxygenase-like protein found in humans and mice (2007), Gene, 396, 203-213.
[Batabyal 2007] Batabyal, D.; Yeh, S.R. Human tryptophan dioxygenase: a comparison to indoleamine 2,3-dioxygenase (2007), J. Am. Chem. Soc., 129, 15690-15701.
[Chung 2008] Chung, L.W.; Li, X.; Sugimoto, H.; Shiro, Y.; Morokuma, K. Density functional theory study on a missing piece in understanding of heme chemistry: the reaction mechanism for indoleamine 2,3-dioxygenase and tryptophan 2,3-dioxygenase (2008), J. Am. Chem. Soc., 130, 12299-12309.
[Yuasa 2007] Yuasa, H.J.; Takubo, M.; Takahashi, A.; Hasegawa, T.; Noma, H.; Suzuki, T. Evolution of vertebrate indoleamine 2,3-dioxygenases (2007), J. Mol. Evol., 65, 705-714.
[Larrea 2007] Larrea, E.; Riezu-Boj, J.I.; Gil-Guerrero, L.; Casares, N.; Aldabe, R.; Sarobe, P.; Civeira, M.P.; Heeney, J.L.; Rollier, C.; Verstrepen, B.; Wakita, T.; Borras-Cuesta, F.; Lasarte, J.J.; Prieto, J. Upregulation of indoleamine 2,3-dioxygenase in hepatitis C virus infection (2007), J. Virol., 81, 3662-3666.
[Macchiarulo 2009] Macchiarulo, A.; Camaioni, E.; Nuti, R.; Pellicciari, R. Highlights at the gate of tryptophan catabolism: a review on the mechanisms of activation and regulation of indoleamine 2,3-dioxygenase (IDO), a novel target in cancer disease (2009), Amino Acids, 37, 219-229.
[Rafice 2009] Rafice, S.A.; Chauhan, N.; Efimov, I.; Basran, J.; Raven, E.L. Oxidation of L-tryptophan in biology: a comparison between tryptophan 2,3-dioxygenase and indoleamine 2,3-dioxygenase (2009), Biochem. Soc. Trans., 37, 408-412.
[Nakashima 2008] Nakashima, H.; Uto, Y.; Nakata, E.; Nagasawa, H.; Ikkyu, K.; Hiraoka, N.; Nakashima, K.; Sasaki, Y.; Sugimoto, H.; Shiro, Y.; Hashimoto, T.; Okamoto, Y.; Asakawa, Y.; Hori, H. Synthesis and biological activity of 1-methyl-tryptophan-tirapazamine hybrids as hypoxia-targeting indoleamine 2,3-dioxygenase inhibitors (2008), Bioorg. Med. Chem., 16, 8661-8669.
[Curti 2009] Curti, A.; Trabanelli, S.; Salvestrini, V.; Baccarani, M.; Lemoli, R.M. The role of indoleamine 2,3-dioxygenase in the induction of immune tolerance: focus on hematology (2009), Blood, 113, 2394-2401.
[Clarke 2009] Clarke, G.; Fitzgerald, P.; Cryan, J.F.; Cassidy, E.M.; Quigley, E.M.; Dinan, T.G. Tryptophan degradation in irritable bowel syndrome: evidence of indoleamine 2,3-dioxygenase activation in a male cohort (2009), BMC Gastroenterol., 9, 6.
[Qian 2009] Qian, F.; Villella, J.; Wallace, P.K.; Mhawech-Fauceglia, P.; Tario, J.D.; Andrews, C.; Matsuzaki, J.; Valmori, D.; Ayyoub, M.; Frederick, P.J.; Beck, A.; Liao, J.; Cheney, R.; Moysich, K.; Lele, S.; Shrikant, P.; Old, L.J.; Odunsi, K. Efficacy of levo-1-methyl tryptophan and dextro-1-methyl tryptophan in reversing indoleamine-2,3-dioxygenase-mediated arrest of T-cell proliferation in human epithelial ovarian cancer (2009), Cancer Res., 69, 5498-5504.
[Schmidt 2009] Schmidt, S.K.; Mueller, A.; Heseler, K.; Woite, C.; Spekker, K.; MacKenzie, C.R.; Daeubener, W. Antimicrobial and immunoregulatory properties of human tryptophan 2,3-dioxygenase (2009), Eur. J. Immunol., 39, 2755-2764.
[Quan 2008] Quan, J.; Tan, P.H.; MacDonald, A.; Friend, P.J. Manipulation of indoleamine 2,3-dioxygenase (IDO) for clinical transplantation: promises and challenges (2008), Expert. Opin. Biol. Ther., 8, 1705-1719.
[Spekker 2009] Spekker, K.; Czesla, M.; Ince, V.; Heseler, K.; Schmidt, S.K.; Schares, G.; Daeubener, W. Indoleamine 2,3-dioxygenase is involved in defense against Neospora caninum in human and bovine cells (2009), Infect. Immun., 77, 4496-4501.
[Cherayil 2009] Cherayil, B.J. Indoleamine 2,3-dioxygenase in intestinal immunity and inflammation (2009), Inflamm. Bowel Dis., 15, 1391-1396.
[Lu 2009] Lu, C.; Lin, Y.; Yeh, S.R. Inhibitory substrate binding site of human indoleamine 2,3-dioxygenase (2009), J. Am. Chem. Soc., 131, 12866-12867.
[Fukumura 2009] Fukumura, E.; Sugimoto, H.; Misumi, Y.; Ogura, T.; Shiro, Y. Cooperative binding of L-trp to human tryptophan 2,3-dioxygenase: resonance Raman spectroscopic analysis (2009), J. Biochem., 145, 505-515.
[Nickel 2009] Nickel, E.; Nienhaus, K.; Lu, C.; Yeh, S.R.; Nienhaus, G.U. Ligand and substrate migration in human indoleamine 2,3-dioxygenase (2009), J. Biol. Chem., 284, 31548-31554.
[Mueller 2008a] Mueller, A.; Heseler, K.; Schmidt, S.K.; Spekker, K.; Mackenzie, C.R.; Daeubener, W. The missing link between indoleamine 2,3-dioxygenase mediated antibacterial and immunoregulatory effects (2008), J. Cell. Mol. Med., 13, 1125-1135.
[Becerra 2009] Becerra, A.; Warke, R.V.; Xhaja, K.; Evans, B.; Evans, J.; Martin, K.; de Bosch, N.; Rothman, A.L.; Bosch, I. Increased activity of indoleamine 2,3-dioxygenase in serum from acutely infected dengue patients linked to gamma interferon antiviral function (2009), J. Gen. Virol., 90, 810-817.
[Chen 2008] Chen, W.; Liang, X.; Peterson, A.J.; Munn, D.H.; Blazar, B.R. The indoleamine 2,3-dioxygenase pathway is essential for human plasmacytoid dendritic cell-induced adaptive T regulatory cell generation (2008), J. Immunol., 181, 5396-5404.
[Kumar 2008a] Kumar, S.; Malachowski, W.P.; DuHadaway, J.B.; LaLonde, J.M.; Carroll, P.J.; Jaller, D.; Metz, R.; Prendergast, G.C.; Muller, A.J. Indoleamine 2,3-dioxygenase is the anticancer target for a novel series of potent naphthoquinone-based inhibitors (2008), J. Med. Chem., 51, 1706-1718.
[Kumar 2008b] Kumar, S.; Jaller, D.; Patel, B.; LaLonde, J.M.; DuHadaway, J.B.; Malachowski, W.P.; Prendergast, G.C.; Muller, A.J. Structure based development of phenylimidazole-derived inhibitors of indoleamine 2,3-dioxygenase (2008), J. Med. Chem., 51, 4968-4977.
[Yue 2009] Yue, E.W.; Douty, B.; Wayland, B.; Bower, M.; Liu, X.; Leffet, L.; Wang, Q.; Bowman, K.J.; Hansbury, M.J.; Liu, C.; Wei, M.; Li, Y.; Wynn, R.; Burn, T.C.; Koblish, H.K.; Fridman, J.S.; Metcalf, B.; Scherle, P.A.; Combs, A.P. Discovery of potent competitive inhibitors of indoleamine 2,3-dioxygenase with in vivo pharmacodynamic activity and efficacy in a mouse melanoma model (2009), J. Med. Chem., 52, 7364-7367.
[Mailankot 2009] Mailankot, M.; Staniszewska, M.M.; Butler, H.; Caprara, M.H.; Howell, S.; Wang, B.; Doller, C.; Reneker, L.W.; Nagaraj, R.H. Indoleamine 2,3-dioxygenase overexpression causes kynurenine-modification of proteins, fiber cell apoptosis and cataract formation in the mouse lens (2009), Lab. Invest., 89, 498-512.
[Hoshi 2009] Hoshi, M.; Ito, H.; Fujigaki, H.; Takemura, M.; Takahashi, T.; Tomita, E.; Ohyama, M.; Tanaka, R.; Saito, K.; Seishima, M. Indoleamine 2,3-dioxygenase is highly expressed in human adult T-cell leukemia/lymphoma and chemotherapy changes tryptophan catabolism in serum and reduced activity (2009), Leuk. Res., 33, 39-45.
[Zelante 2009] Zelante, T.; Fallarino, F.; Bistoni, F.; Puccetti, P.; Romani, L. Indoleamine 2,3-dioxygenase in infection: the paradox of an evasive strategy that benefits the host (2009), Microbes Infect., 11, 133-141.
[Schefold 2009] Schefold, J.C.; Zeden, J.P.; Fotopoulou, C.; von Haehling, S.; Pschowski, R.; Hasper, D.; Volk, H.D.; Schuett, C.; Reinke, P. Increased indoleamine 2,3-dioxygenase (IDO) activity and elevated serum levels of tryptophan catabolites in patients with chronic kidney disease: a possible link between chronic inflammation and uraemic symptoms (2009), Nephrol. Dial. Transplant., 24, 1901-1908.
[Arefayene 2009] Arefayene, M.; Philips, S.; Cao, D.; Mamidipalli, S.; Desta, Z.; Flockhart, D.A.; Wilkes, D.S.; Skaar, T.C. Identification of genetic variants in the human indoleamine 2,3-dioxygenase (IDO1) gene, which have altered enzyme activity (2009), Pharmacogenet. Genomics, 19, 464-476.
[Huttunen 2010] Huttunen, R.; Syrjaenen, J.; Aittoniemi, J.; Oja, S.S.; Raitala, A.; Laine, J.; Pertovaara, M.; Vuento, R.; Huhtala, H.; Hurme, M. High activity of indoleamine 2,3 dioxygenase enzyme predicts disease severity and case fatality in bacteremic patients (2010), Shock, 33, 149-154.
[Liu 2009] Liu, J.; Lu, G.; Tang, F.; Liu, Y.; Cui, G. Localization of indoleamine 2,3-dioxygenase in human esophageal squamous cell carcinomas (2009), Virchows Arch., 455, 441-448.
[Nishizawa 2010] Nishizawa, H.; Kato, T.; Ota, S.; Nishiyama, S.; Pryor-Koishi, K.; Suzuki, M.; Tsutsumi, M.; Inagaki, H.; Kurahashi, H.; Udagawa, Y. Genetic variation in the indoleamine 2,3-dioxygenase gene in pre-eclampsia (2010), Am. J. Reprod. Immunol., 64, 68-76.
[Yanagisawa 2010] Yanagisawa, S.; Sugimoto, H.; Shiro, Y.; Ogura, T. A specific interaction of L-tryptophan with CO of CO-bound indoleamine 2,3-dioxygenase identified by resonance Raman spectroscopy (2010), Biochemistry, 49, 10081-10088.
[Pearson 2010] Pearson, J.T.; Siu, S.; Meininger, D.P.; Wienkers, L.C.; Rock, D.A. In vitro modulation of cytochrome P450 reductase supported indoleamine 2,3-dioxygenase activity by allosteric effectors cytochrome b5 and methylene blue (2010), Biochemistry, 49, 2647-2656.
[Lu 2010] Lu, C.; Lin, Y.; Yeh, S.R. Spectroscopic studies of ligand and substrate binding to human indoleamine 2,3-dioxygenase (2010), Biochemistry, 49, 5028-5034.
[Matsuno 2010] Matsuno, K.; Takai, K.; Isaka, Y.; Unno, Y.; Sato, M.; Takikawa, O.; Asai, A. S-benzylisothiourea derivatives as small-molecule inhibitors of indoleamine-2,3-dioxygenase (2010), Bioorg. Med. Chem. Lett., 20, 5126-5129.
[Soerensen 2011] Soerensen, R.B.; Hadrup, S.R.; Svane, I.M.; Hjortso, M.C.; Thor Straten, P.; Andersen, M.H. Indoleamine 2,3-dioxygenase specific, cytotoxic T cells as immune regulators (2011), Blood, 117, 2200-2210.
[Juergens 2010] Juergens, B.; Fuchs, D.; Reichenbach, J.; Heitger, A. Intact indoleamine 2,3-dioxygenase activity in human chronic granulomatous disease (2010), Clin. Immunol., 137, 1-4.
[John 2010] John, S.; Thangapandian, S.; Sakkiah, S.; Lee, K.W. Identification of potent virtual leads to design novel indoleamine 2,3-dioxygenase inhibitors: pharmacophore modeling and molecular docking studies (2010), Eur. J. Med. Chem., 45, 4004-4012.
[Di Pucchio 2010] Di Pucchio, T.; Danese, S.; De Cristofaro, R.; Rutella, S. Inhibitors of indoleamine 2,3-dioxygenase: a review of novel patented lead compounds (2010), Expert Opin. Ther. Pat., 20, 229-250.
[Matteoli 2010] Matteoli, G.; Mazzini, E.; Iliev, I.D.; Mileti, E.; Fallarino, F.; Puccetti, P.; Chieppa, M.; Rescigno, M. Gut CD103+ dendritic cells express indoleamine 2,3-dioxygenase which influences T regulatory/T effector cell balance and oral tolerance induction (2010), Gut, 59, 595-604.
[Mailankot 2010] Mailankot, M.; Nagaraj, R.H. Induction of indoleamine 2,3-dioxygenase by interferon-gamma in human lens epithelial cells: apoptosis through the formation of 3-hydroxykynurenine (2010), Int. J. Biochem. Cell Biol., 42, 1446-1454.
[Jiang 2010] Jiang, G.M.; He, Y.W.; Fang, R.; Zhang, G.; Zeng, J.; Yi, Y.M.; Zhang, S.; Bu, X.Z.; Cai, S.H.; Du, J. Sodium butyrate down-regulation of indoleamine 2, 3-dioxygenase at the transcriptional and post-transcriptional levels (2010), Int. J. Biochem. Cell Biol., 42, 1840-1846.
[Yu 2010] Yu, C.J.; Zheng, M.F.; Kuang, C.X.; Huang, W.D.; Yang, Q. Oren-gedoku-to and its constituents with therapeutic potential in Alzheimers disease inhibit indoleamine 2, 3-dioxygenase activity in vitro (2010), J. Alzheimers Dis., 22, 257-266.
[Davydov 2010] Davydov, R.M.; Chauhan, N.; Thackray, S.J.; Anderson, J.L.; Papadopoulou, N.D.; Mowat, C.G.; Chapman, S.K.; Raven, E.L.; Hoffman, B.M. Probing the ternary complexes of indoleamine and tryptophan 2,3-dioxygenases by cryoreduction EPR and ENDOR spectroscopy (2010), J. Am. Chem. Soc., 132, 5494-5500.
[Tattevin 2010] Tattevin, P.; Monnier, D.; Tribut, O.; Dulong, J.; Bescher, N.; Mourcin, F.; Uhel, F.; Le Tulzo, Y.; Tarte, K. Enhanced indoleamine 2,3-dioxygenase activity in patients with severe sepsis and septic shock (2010), J. Infect. Dis., 201, 956-966.
[Roehrig 2010] Roehrig, U.F.; Awad, L.; Grosdidier, A.; Larrieu, P.; Stroobant, V.; Colau, D.; Cerundolo, V.; Simpson, A.J.; Vogel, P.; Van den Eynde, B.J.; Zoete, V.; Michielin, O. Rational design of indoleamine 2,3-dioxygenase inhibitors (2010), J. Med. Chem., 53, 1172-1189.
[Avril 2010] Avril, T.; Saikali, S.; Vauleon, E.; Jary, A.; Hamlat, A.; De Tayrac, M.; Mosser, J.; Quillien, V. Distinct effects of human glioblastoma immunoregulatory molecules programmed cell death ligand-1 (PDL-1) and indoleamine 2,3-dioxygenase (IDO) on tumour-specific T cell functions (2010), J. Neuroimmunol., 225, 22-33.
[Samikkannu 2010] Samikkannu, T.; Rao, K.V.; Gandhi, N.; Saxena, S.K.; Nair, M.P. Human immunodeficiency virus type 1 clade B and C Tat differentially induce indoleamine 2,3-dioxygenase and serotonin in immature dendritic cells: Implications for neuroAIDS (2010), J. NeuroVirol., 16, 255-263.
[Mao 2011] Mao, R.; Zhang, J.; Jiang, D.; Cai, D.; Levy, J.M.; Cuconati, A.; Block, T.M.; Guo, J.T.; Guo, H. Indoleamine 2,3-dioxygenase mediates the antiviral effect of gamma interferon against hepatitis B virus in human hepatocyte-derived cells (2011), J. Virol., 85, 1048-1057.
[Mouratidis 2010] Mouratidis, P.X.; George, A.J. Transfection of indoleamine 2,3 dioxygenase in primary endothelial cells (2010), Methods Mol. Biol., 616, 149-159.
[Orabona 2011] Orabona, C.; Grohmann, U. Indoleamine 2,3-dioxygenase and regulatory function: tryptophan starvation and beyond (2011), Methods Mol. Biol., 677, 269-280.
[Capece 2010] Capece, L.; Arrar, M.; Roitberg, A.E.; Yeh, S.R.; Marti, M.A.; Estrin, D.A. Substrate stereo-specificity in tryptophan dioxygenase and indoleamine 2,3-dioxygenase (2010), Proteins, 78, 2961-2972.
[Bonda 2010] Bonda, D.J.; Mailankot, M.; Stone, J.G.; Garrett, M.R.; Staniszewska, M.; Castellani, R.J.; Siedlak, S.L.; Zhu, X.; Lee, H.G.; Perry, G.; Nagaraj, R.H.; Smith, M.A. Indoleamine 2,3-dioxygenase and 3-hydroxykynurenine modifications are found in the neuropathology of Alzheimer’s disease (2010), Redox Rep., 15, 161-168.
[Fatokun 2013] Fatokun, A.A.; Hunt, N.H.; Ball, H.J. Indoleamine 2,3-dioxygenase 2 (IDO2) and the kynurenine pathway: characteristics and potential roles in health and disease (2013), Amino Acids, 45, 1319-1329.
[Capece 2011] Capece, L.; Lewis-Ballester, A.; Marti, M.A.; Estrin, D.A.; Yeh, S.R. Molecular basis for the substrate stereoselectivity in tryptophan dioxygenase (2011), Biochemistry, 50, 10910-10918.
[Meininger 2011] Meininger, D.; Zalameda, L.; Liu, Y.; Stepan, L.P.; Borges, L.; McCarter, J.D.; Sutherland, C.L. Purification and kinetic characterization of human indoleamine 2,3-dioxygenases 1 and 2 (IDO1 and IDO2) and discovery of selective IDO1 inhibitors (2011), Biochim. Biophys. Acta, 1814, 1947-1954.
[Huang 2011] Huang, Q.; Zheng, M.; Yang, S.; Kuang, C.; Yu, C.; Yang, Q. Structure-activity relationship and enzyme kinetic studies on 4-aryl-1H-1,2,3-triazoles as indoleamine 2,3-dioxygenase (IDO) inhibitors (2011), Eur. J. Med. Chem., 46, 5680-5687.
[Eleftheriadis 2012] Eleftheriadis, T.; Pissas, G.; Karioti, A.; Antoniadi, G.; Liakopoulos, V.; Dafopoulou, K.; Pournaras, S.; Koukoulis, G.; Stefanidis, I. The indoleamine 2,3-dioxygenase inhibitor 1-methyl-tryptophan suppresses mitochondrial function, induces aerobic glycolysis and decreases interleukin-10 production in human lymphocytes (2012), Immunol. Invest., 41, 507-520.
[Freewan 2013] Freewan, M.; Rees, M.D.; Plaza, T.S.; Glaros, E.; Lim, Y.J.; Wang, X.S.; Yeung, A.W.; Witting, P.K.; Terentis, A.C.; Thomas, S.R. Human indoleamine 2,3-dioxygenase is a catalyst of physiological heme peroxidase reactions: implications for the inhibition of dioxygenase activity by hydrogen peroxide (2013), J. Biol. Chem., 288, 1548-1567.
[Wu 2013] Wu, W.; Nicolazzo, J.A.; Wen, L.; Chung, R.; Stankovic, R.; Bao, S.S.; Lim, C.K.; Brew, B.J.; Cullen, K.M.; Guillemin, G.J. Expression of tryptophan 2,3-dioxygenase and production of kynurenine pathway metabolites in triple transgenic mice and human Alzheimers disease brain (2013), PLoS ONE, 8, e59749.
[Kuo 2012] Kuo, H.H.; Mauk, A.G. Indole peroxygenase activity of indoleamine 2,3-dioxygenase (2012), Proc. Natl. Acad. Sci. USA, 109, 13966-13971.
[Pantouris 2014] Pantouris, G.; Serys, M.; Yuasa, H.J.; Ball, H.J.; Mowat, C.G. Human indoleamine 2,3-dioxygenase-2 has substrate specificity and inhibition characteristics distinct from those of indoleamine 2,3-dioxygenase-1 (2014), Amino Acids, 46, 2155-2163 .
[Kolawole 2015] Kolawole, A.O.; Hixon, B.P.; Dameron, L.S.; Chrisman, I.M.; Smirnov, V.V. Catalytic activity of human indoleamine 2,3-dioxygenase (hIDO1) at low oxygen (2015), Arch. Biochem. Biophys., 570, 47-57 .
[Nienhaus 2017] Nienhaus, K.; Nickel, E.; Nienhaus, G.U. Substrate binding in human indoleamine 2,3-dioxygenase 1 a spectroscopic analysis (2017), Biochim. Biophys. Acta, 1865, 453-463 .
[Cheng 2014] Cheng, M.F.; Hung, M.S.; Song, J.S.; Lin, S.Y.; Liao, F.Y.; Wu, M.H.; Hsiao, W.; Hsieh, C.L.; Wu, J.S.; Chao, Y.S.; Shih, C.; Wu, S.Y.; Ueng, S.H. Discovery and structure-activity relationships of phenyl benzenesulfonylhydrazides as novel indoleamine 2,3-dioxygenase inhibitors (2014), Bioorg. Med. Chem. Lett., 24, 3403-3406 .
[Tomek 2017] Tomek, P.; Palmer, B.D.; Flanagan, J.U.; Sun, C.; Raven, E.L.; Ching, L.M. Discovery and evaluation of inhibitors to the immunosuppressive enzyme indoleamine 2,3-dioxygenase 1 (IDO1) probing the active site-inhibitor interactions (2017), Eur. J. Med. Chem., 126, 983-996 .
[Eleftheriadis 2015] Eleftheriadis, T.; Pissas, G.; Antoniadi, G.; Liakopoulos, V.; Stefanidis, I. Indoleamine 2,3-dioxygenase depletes tryptophan, activates general control non-derepressible 2 kinase and down-regulates key enzymes involved in fatty acid synthesis in primary human CD4+ T cells (2015), Immunology, 146, 292-300 .
[Eleftheriadis 2016] Eleftheriadis, T.; Pissas, G.; Sounidaki, M.; Tsogka, K.; Antoniadis, N.; Antoniadi, G.; Liakopoulos, V.; Stefanidis, I. Indoleamine 2,3-dioxygenase, by degrading L-tryptophan, enhances carnitine palmitoyltransferaseI activity and fatty acid oxidation, and exerts fatty acid-dependent effects in human alloreactive CD4+ T-cells (2016), Int. J. Mol. Med., 38, 1605-1613 .
[Booth 2015] Booth, E.S.; Basran, J.; Lee, M.; Handa, S.; Raven, E.L. Substrate oxidation by indoleamine 2,3-dioxygenase evidence for a common reaction mechanism (2015), J. Biol. Chem., 290, 30924-30930 .
[Yuasa 2015] Yuasa, H.J.; Ball, H.J. Efficient tryptophan-catabolizing activity is consistently conserved through evolution of TDO enzymes, but not IDO enzymes (2015), J. Exp. Zool. B, 324, 128-140 .
[Wu 2015] Wu, J.S.; Lin, S.Y.; Liao, F.Y.; Hsiao, W.C.; Lee, L.C.; Peng, Y.H.; Hsieh, C.L.; Wu, M.H.; Song, J.S.; Yueh, A.; Chen, C.H.; Yeh, S.H.; Liu, C.Y.; Lin, S.Y.; Yeh, T.K.; Hsu, J.T.; Shih, C.; Ueng, S.H.; Hung, M.S.; Wu, S.Y. Identification of substituted naphthotriazolediones as novel tryptophan 2,3-dioxygenase (TDO) inhibitors through structure-based virtual screening (2015), J. Med. Chem., 58, 7807-7819 .
[Li 2017] Li, R.; Li, H.; Sun, Q.; Liu, L.; Zhang, C.; Ren, X. Indoleamine 2,3-dioxygenase regulates T cell activity through Vav1/Rac pathway (2017), Mol. Immunol., 81, 102-107 .
[Gonzalez Esquivel 2017] Gonzalez Esquivel, D.; Ramirez-Ortega, D.; Pineda, B.; Castro, N.; Rios, C.; Perez de la Cruz, V. Kynurenine pathway metabolites and enzymes involved in redox reactions (2017), Neuropharmacology, 112, 331-345 .
[Yamamoto 2014] Yamamoto, R.; Yamamoto, Y.; Imai, S.; Fukutomi, R.; Ozawa, Y.; Abe, M.; Matuo, Y.; Saito, K. Effects of various phytochemicals on indoleamine 2,3-dioxygenase 1 activity galanal is a novel, competitive inhibitor of the enzyme (2014), PLoS ONE, 9, e88789 .
[Costabile 2017] Costabile, M.; Bassal, N.K.; Gerber, J.P.; Hughes, B.P. Inhibition of indoleamine 2,3-dioxygenase activity by fatty acids and prostaglandins A structure function analysis (2017), Prostaglandins Leukot. Essent. Fatty Acids, 122, 7-15 .
[Lin 2018] Lin, S.Y.; Yeh, T.K.; Song, J.S.; Hung, M.S.; Cheng, M.F.; Liao, F.Y.; Li, A.S.; Cheng, S.Y.; Lin, L.M.; Chiu, C.H.; Wu, M.H.; Lin, Y.J.; Hsiao, W.; Sun, M.; Wang, Y.H.; Huang, C.H.; Tang, Y.C.; Chang, H.H.; Huang, Z.T.; Chao, Y.S.; Shih, C.; Pan, S.L.; Wu, S.Y.; Kuo, C.C.; Ueng, S.H. 4-Bromophenylhydrazinyl benzenesulfonylphenylureas as indoleamine 2,3-dioxygenase inhibitors with in vivo target inhibition and anti-tumor efficacy (2018), Bioorg. Chem., 77, 600-607 .
[Balti 2017] Balti, M.; Plas, A.; Meinguet, C.; Haufroid, M.; Themans, Q.; Efrit, M.L.; Wouters, J.; Lanners, S. Synthesis of 4- and 5-arylthiazolinethiones as inhibitors of indoleamine 2,3-dioxygenase (2017), Bioorg. Med. Chem. Lett., 27, 3607-3610 .
[Griglio 2018] Griglio, A.; Torre, E.; Serafini, M.; Bianchi, A.; Schmid, R.; Coda Zabetta, G.; Massarotti, A.; Sorba, G.; Pirali, T.; Fallarini, S. A multicomponent approach in the discovery of indoleamine 2,3-dioxygenase 1 inhibitors Synthesis, biological investigation and docking studies (2018), Bioorg. Med. Chem. Lett., 28, 651-657 .
[Williams 2018] Williams, D.K.; Markwalder, J.A.; Balog, A.J.; Chen, B.; Chen, L.; Donnell, J.; Haque, L.; Hart, A.C.; Mandal, S.K.; Nation, A.; Shan, W.; Vite, G.D.; Covello, K.; Hunt, J.T.; Jure-Kunkel, M.N.; Seitz, S.P. Development of a series of novel o-phenylenediamine-based indoleamine 2,3-dioxygenase 1 (IDO1) inhibitors (2018), Bioorg. Med. Chem. Lett., 28, 732-736 .
[Kong 2020] Kong, K.M.; Zhang, J.W.; Liu, B.Z.; Meng, G.R.; Zhang, Q. Discovery of 5-(pyridin-3-yl)-1H-indole-4,7-diones as indoleamine 2,3-dioxygenase 1 (IDO1) inhibitors (2020), Bioorg. Med. Chem. Lett., 30, 126901 .
[Li 2020] Li, Y.; Zhang, S.; Wang, R.; Cui, M.; Liu, W.; Yang, Q.; Kuang, C. Synthesis of novel tryptanthrin derivatives as dual inhibitors of indoleamine 2,3-dioxygenase 1 and tryptophan 2,3-dioxygenase (2020), Bioorg. Med. Chem. Lett., 30, 127159 .
[Yanagisawa 2019] Yanagisawa, S.; Kayama, K.; Hara, M.; Sugimoto, H.; Shiro, Y.; Ogura, T. UV Resonance Raman characterization of a substrate bound to human indoleamine 2,3-dioxygenase 1 (2019), Biophys. J., 117, 706-716 .
[Klar 2020] Klar, R.; Michel, S.; Schell, M.; Hinterwimmer, L.; Zippelius, A.; Jaschinski, F. A highly efficient modality to block the degradation of tryptophan for cancer immunotherapy locked nucleic acid-modified antisense oligonucleotides to inhibit human indoleamine 2,3-dioxygenase 1/tryptophan 2,3-dioxygenase expression (2020), Cancer Immunol. Immunother., 69, 57-67 .
[Xu 2017] Xu, H.; Song, Y.; Yang, Q. A novel high throughput virtual screening protocol to discover new indoleamine 2,3-dioxygenase 1 (IDO1) inhibitors (2017), Chem. Pharm. Bull., 65, 714-717 .
[Kwon 2019] Kwon, M.; Ko, S.K.; Jang, M.; Kim, G.H.; Ryoo, I.J.; Son, S.; Ryu, H.W.; Oh, S.R.; Lee, W.K.; Kim, B.Y.; Jang, J.H.; Ahn, J.S. Inhibitory effects of flavonoids isolated from Sophora flavescens on indoleamine 2,3-dioxygenase 1 activity (2019), J. Enzyme Inhib. Med. Chem., 34, 1481-1488 .
[Roehrig 2019] Roehrig, U.F.; Reynaud, A.; Majjigapu, S.R.; Vogel, P.; Pojer, F.; Zoete, V. Inhibition mechanisms of indoleamine 2,3-dioxygenase 1 (IDO1) (2019), J. Med. Chem., 62, 8784-8795 .
[Peng 2020] Peng, Y.H.; Liao, F.Y.; Tseng, C.T.; Kuppusamy, R.; Li, A.S.; Chen, C.H.; Fan, Y.S.; Wang, S.Y.; Wu, M.H.; Hsueh, C.C.; Chang, J.Y.; Lee, L.C.; Shih, C.; Shia, K.S.; Yeh, T.K.; Hung, M.S.; Kuo, C.C.; Song, J.S.; Wu, S.Y.; Ueng, S.H. Unique sulfur-aromatic interactions contribute to the binding of potent imidazothiazole indoleamine 2,3-dioxygenase inhibitors (2020), J. Med. Chem., 63, 1642-1659 .
[Ning 2021] Ning, X.L.; Li, Y.Z.; Huo, C.; Deng, J.; Gao, C.; Zhu, K.R.; Wang, M.; Wu, Y.X.; Yu, J.L.; Ren, Y.L.; Luo, Z.Y.; Li, G.; Chen, Y.; Wang, S.Y.; Peng, C.; Yang, L.L.; Wang, Z.Y.; Wu, Y.; Qian, S.; Li, G.B. X-ray structure-guided discovery of a potent, orally bioavailable, dual human indoleamine/tryptophan 2,3-dioxygenase (hIDO/hTDO) inhibitor that shows activity in a mouse model of Parkinsons disease (2021), J. Med. Chem., 64, 8303-8332 .
[Bando 2018] Bando, H.; Lee, Y.; Sakaguchi, N.; Pradipta, A.; Ma, J.S.; Tanaka, S.; Cai, Y.; Liu, J.; Shen, J.; Nishikawa, Y.; Sasai, M.; Yamamoto, M. Inducible nitric oxide synthase is a key host factor for Toxoplasma GRA15-dependent disruption of the gamma interferon-induced antiparasitic human response (2018), mBio, 9, e01738-18 .
[Zhao 2019] Zhao, H.; Sun, P.; Guo, W.; Wang, Y.; Zhang, A.; Meng, L.; Ding, C. Discovery of indoleamine 2,3-dioxygenase 1 (IDO-1) inhibitors based on ortho-naphthaquinone-containing natural product (2019), Molecules, 24, 1059 .
[Sari 2019] Sari, S.; Tomek, P.; Leung, E.; Reynisson, J. Discovery and characterisation of dual inhibitors of tryptophan 2,3-dioxygenase (TDO2) and indoleamine 2,3-dioxygenase 1 (IDO1) using virtual screening (2019), Molecules, 24, 4346 .
[Dolsak 2021] Dolsak, A.; Gobec, S.; Sova, M. Indoleamine and tryptophan 2,3-dioxygenases as important future therapeutic targets (2021), Pharmacol. Ther., 221, 107746 .